A KEGG ortholog group

Functional classification
- KEGG Orthology (KO) > Not Included in Pathway or Brite > Unclassified: metabolism > Enzymes with EC numbers
- Enzymes > 4. Lyases > 4.2  Carbon-oxygen lyases > 4.2.3  Acting on phosphates > 4.2.3.110  (+)-sabinene synthase
- Enzymes > 4. Lyases > 4.2  Carbon-oxygen lyases > 4.2.3  Acting on phosphates > 4.2.3.114  gamma-terpinene synthase

Name of this ortholog: (+)-sabinene/gamma-terpinene synthase
KEGG ortholog K21939
Symbol: SS
EC: 4.2.3.110, 4.2.3.114

Cross-references
- GO: 0102903

References
- Wise ML et al. Monoterpene synthases from common sage (Salvia officinalis). cDNA isolation, characterization, and functional expression of (+)-sabinene synthase, 1,8-cineole synthase, and (+)-bornyl diphosphate synthase. J Biol Chem 273:14891-9 (1998) PMID:9614092
